SBML model, repository soli/trap-spaces-as-siphons: Signaling Pathway for Butanol Production in Clostridium beijerinckii NRRL B-598

Publication: PMID 30718562, PMID 29843608

Compartments: extracellular; cytosol

Species
- phosphorylation [extracellular]: symbol S_6; fixed
- glucose [extracellular]: symbol S_17; fixed
- NADH [extracellular]: symbol S_22; fixed
- spoIIE [extracellular]: symbol S_43; fixed
- sigA [extracellular]: symbol S_48; fixed. σ factor; family sigma 70; GenBank locus tag in reference sequence NZ_CP011966.2: X276_22455
- NAD(P)H [extracellular]: symbol S_53; fixed
- PTS [extracellular]: symbol S_59; fixed. PTS converts carbohydrates into phosphoesters; containing genes: ptsI, ptsH, hprK, manIIAB, manIIC (X276_23240, X276_02985), manIID (X276_23235, X276_02990), manIIB, manIIA
- gap-pgk-tpi-pgm- X276_23705-eno [cytosol]: symbol S_1; initial 0; levels 0-1; fixed. Genes for the enzymes involved in the subsequent C-3 part of glycolysis
- acetate [cytosol]: symbol S_2; initial 0; levels 0-1. https://biocyc.org/META/NEW-IMAGE?type=PATHWAY&object=PWY-6594
- sigF [cytosol]: symbol S_3; initial 0; levels 0-1. sporulation sigma factor SigF; GenBank locus tag in reference sequence NZ_CP011966.2: X276_22650
- EtfAB [cytosol]: symbol S_4; initial 0; levels 0-1. electron-transferring flavoprotein complex
- sigH [cytosol]: symbol S_5; initial 0; levels 0-1
- spoIIAB [cytosol]: symbol S_7; initial 0; levels 0-1. anti-sigma F factor; Cbei_0813; GenBank locus tag in reference sequence NZ_CP011966.2: X276_22655
- adc [cytosol]: symbol S_8; initial 0; levels 0-1. acetoacetate decarboxylase; part of the sol operon; KEGG: Cbei_3835
- adhB [cytosol]: symbol S_9; initial 0; levels 0-1. alcohol dehydrogenase B; KEGG: Cbei_1722
- bdhAB [cytosol]: symbol S_10; initial 0; levels 0-1. butanol dehydrogenase; K00100 Source: https://www.genome.jp/kegg-bin/show_pathway?org_name=cbe&mapno=00650&mapscale=1.0&show_description=hide
- buk1 [cytosol]: symbol S_11; initial 0; levels 0-1. Butyrate (acid) producer. GenBank locus tag in reference sequence NZ_CP011966.2: X276_RS01200; KEGG: Cbei_0204, Cbei_4006, Cbei_4609
- acetone [cytosol]: symbol S_12; initial 0; levels 0-1
- 3-hydroxybutyryl-CoA [cytosol]: symbol S_13; initial 0; levels 0-1
- spoIIAA [cytosol]: symbol S_14; initial 0; levels 0-1. GenBank locus tag in reference sequence NZ_CP011966.2: X276_22660 spoIIAA is dephophorylated by SPOIIAB -> unfunction; spoIIE phosphorylates spoIIAA and spoIIAA inactivated spoIIAB
- butanol [cytosol]: symbol S_15; initial 0; levels 0-1
- sigG [cytosol]: symbol S_16; initial 0; levels 0-1. GenBank locus tag in reference sequence NZ_CP011966.2: X276_20920
- pta [cytosol]: symbol S_18; initial 0; levels 0-1. Phosphate acetyltransferase; X276_20710; Cbei_1164
- cell membrane [cytosol]: symbol S_19; initial 0; levels 0-1. It seemed that butanol could disrupt fluidity and function of the cell membrane. Destroyed cell membrane causes cell death
- pfk [cytosol]: symbol S_20; initial 0; levels 0-1; fixed. 6-phosphofructokinase; X276_01370
- pfo [cytosol]: symbol S_21; initial 0; levels 0-1; fixed. pyruvate:ferredoxin (flavodoxin) oxidoreductase; GenBank locus tag in reference sequence NZ_CP011966.2: X276_03990; KEGG: Cbei_4318 (99% identity)
- butyryl-CoA [cytosol]: symbol S_23; initial 0; levels 0-1. butanoyl-CoA
- acetoacetyl-CoA [cytosol]: symbol S_24; initial 0; levels 0-1
- acetaldehyde [cytosol]: symbol S_25; initial 0; levels 0-1
- AbrB [cytosol]: symbol S_26; initial 0; levels 0-1. GenBank locus tag in reference sequence NZ_CP011966.2: X276_01205
- ack [cytosol]: symbol S_27; initial 0; levels 0-1. acetate kinase; X276_20705; Cbei_1165
- pyruvate [cytosol]: symbol S_28; initial 0; levels 0-1. Pyruvate is the product of glucose. Solvents (ABE) inhibit glucose uptake (due to the restriction of CellCollective inhibition of pyruvate instead of glucose)
- sporulation [cytosol]: symbol S_29; initial 0; levels 0-1
- butyrate [cytosol]: symbol S_30; initial 0; levels 0-1. n-butanoate https://biocyc.org/META/NEW-IMAGE?type=PATHWAY&object=PWY-6594
- ethanol [cytosol]: symbol S_31; initial 0; levels 0-1
- sigK [cytosol]: symbol S_32; initial 0; levels 0-1. GenBank locus tag in reference sequence NZ_CP011966.2: X276_20950
- acetoacetate [cytosol]: symbol S_33; initial 0; levels 0-1
- ferredoxin [cytosol]: symbol S_34; initial 0; levels 0-1
- sigE [cytosol]: symbol S_35; initial 0; levels 0-1. sporulation sigma factor SigE
- ctfB [cytosol]: symbol S_36; initial 0; levels 0-1. scoB; CoA transferase subunit B; part of the sol operon; K01029; KEGG: Cbei_3834, Cbei_2653
- acetyl-CoA [cytosol]: symbol S_37; initial 0; levels 0-1
- fba [cytosol]: symbol S_38; initial 0; levels 0-1; fixed. fructose bisphosphate aldolase; X276_17335 and X276_11155; KEGG: Cbei_1903
- ptb [cytosol]: symbol S_39; initial 0; levels 0-1. phosphate butyryltransferase; GenBank locus tag in reference sequence NZ_CP011966.2: X276_25645; Cbei_4899
- ctfA [cytosol]: symbol S_40; initial 0; levels 0-1. CoA transferase subunit A; part of the sol operon; KEGG: Cbei_3833, Cbei_2654
- butyric acid [cytosol]: symbol S_41; initial 0; levels 0-1
- acetic acid [cytosol]: symbol S_42; initial 0; levels 0-1
- pyk [cytosol]: symbol S_44; initial 0; levels 0-1. pyruvate kinase; X276_01375
- spoIIAB+p [cytosol]: symbol S_45; initial 0; levels 0-1
- pgi [cytosol]: symbol S_46; initial 0; levels 0-1; fixed. Gene encodes a member of the glucose phosphate isomerase protein family. X276_25070
- acetyl-p [cytosol]: symbol S_47; initial 0; levels 0-1
- spoIIA+p [cytosol]: symbol S_49; initial 0; levels 0-1. phosphorylaion spoIIA by spoIIAB
- spo0A [cytosol]: symbol S_50; initial 0; levels 0-1. sporulation stage 0 transcription factor. GenBank locus tag in reference sequence NZ_CP011966.2: X276_RS08400
- butanal [cytosol]: symbol S_51; initial 0; levels 0-1. Butyralaldehyde
- bcd [cytosol]: symbol S_52; initial 0; levels 0-1. butyryl-CoA dehydrogenase; K00248 ; KEGG: Cbei_0322
- crt [cytosol]: symbol S_54; initial 0; levels 0-1. enoyl-CoA hydratase; K01715; KEGG: Cbei_0322
- crotonoyl-CoA [cytosol]: symbol S_55; initial 0; levels 0-1
- spo0A+p [cytosol]: symbol S_56; initial 0; levels 0-1. phosphorylated sporulation stage 0 transcription factor.
- butyryl-p [cytosol]: symbol S_57; initial 0; levels 0-1. Butyryl phosphate
- adhA [cytosol]: symbol S_58; initial 0; levels 0-1. alcohol dehydrogenase A; KEGG: Cbei_2181
- glucose + PTS [cytosol]: symbol S_60; initial 0; levels 0-1
- Rnf [cytosol]: symbol S_61; initial 0; levels 0-1; fixed. complex of genes: X276_14415, 14410, 14405, 14400, 14395, 14390, 14385
- lactate [cytosol]: symbol S_62; initial 0; levels 0-1. Lactate production occurs only when ferredoxin and hydrogenase level is reduced
- ald [cytosol]: symbol S_63; initial 0; levels 0-1. aldehyde dehydrogenase, butanol (solvent) producer; part of the sol operon. GenBank locus tag in reference sequence NZ_CP011966.2: X276_RS20360; KEGG: Cbei_3832; key enzyme in the formation of butyraldehyde from butyryl-CoA; corresponding to adhE1 in C. acetobutylicum
- lactic acid [cytosol]: symbol S_64; initial 0; levels 0-1
- thlA [cytosol]: symbol S_65; initial 0; levels 0-1. thiolase, acetyl-CoA acetyltransferase; K00626; KEGG: Cbei_0411
- hbd [cytosol]: symbol S_66; initial 0; levels 0-1. 3-hydroxybutyryl-CoA dehydrogenase; K00074; KEGG: Cbei_0325

Logical rules
- acetate [cytosol]: level 1 if S_18 = 1 and S_12 = 1 or S_27 = 1 or S_60 = 1 and S_12 = 1; otherwise 0
   inputs: ack [cytosol] (activates), pta [cytosol] (activates), glucose + PTS [cytosol] (activates), acetone [cytosol] (activates)
- sigF [cytosol]: level 1 if S_5 = 1 and not (S_7 = 1 and not (S_43 = 1)) or S_43 = 1 and not (S_7 = 1 and not (S_43 = 1)); otherwise 0
   inputs: sigH [cytosol] (activates), spoIIAB [cytosol] (inhibits), spoIIE [extracellular] (dual effect)
- EtfAB [cytosol]: level 1 if S_22 = 1; otherwise 0
   inputs: NADH [extracellular] (activates)
- sigH [cytosol]: level 1 if S_48 = 1; otherwise 0
   inputs: sigA [extracellular] (activates), AbrB [cytosol] (inhibits)
- spoIIAB [cytosol]: level 1 if S_56 = 1 and S_5 = 1 and not (S_14 = 1 and S_43 = 1); otherwise 0
   inputs: sigH [cytosol] (activates), spoIIAA [cytosol] (inhibits), spoIIE [extracellular] (activates), spo0A+p [cytosol] (activates)
- adc [cytosol]: level 1 if S_56 = 1; otherwise 0
   inputs: spo0A+p [cytosol] (activates)
- adhB [cytosol]: level 1 if S_56 = 1; otherwise 0
   inputs: spo0A+p [cytosol] (activates)
- bdhAB [cytosol]: level 1 if S_56 = 1; otherwise 0
   inputs: spo0A+p [cytosol] (activates)
- buk1 [cytosol]: level 1 if not (S_56 = 1 or S_29 = 1); otherwise 0
   inputs: sporulation [cytosol] (inhibits), spo0A+p [cytosol] (inhibits)
- acetone [cytosol]: level 1 if S_33 = 1 and not (S_29 = 1) or S_8 = 1 and not (S_29 = 1); otherwise 0
   inputs: adc [cytosol] (activates), acetoacetate [cytosol] (activates), sporulation [cytosol] (inhibits)
- 3-hydroxybutyryl-CoA [cytosol]: level 1 if S_66 = 1 or S_54 = 1 or S_24 = 1; otherwise 0
   inputs: acetoacetyl-CoA [cytosol] (activates), crt [cytosol] (activates), hbd [cytosol] (activates)
- spoIIAA [cytosol]: level 1 if S_43 = 1 or S_56 = 1 and S_5 = 1; otherwise 0
   inputs: sigH [cytosol] (activates), spoIIE [extracellular] (activates), spo0A+p [cytosol] (activates)
- butanol [cytosol]: level 1 if S_58 = 1 and not (S_29 = 1) or S_9 = 1 and not (S_29 = 1) or S_51 = 1 and not (S_29 = 1) or S_53 = 1 and not (S_29 = 1) or S_10 = 1 and not (S_29 = 1); otherwise 0
   inputs: NAD(P)H [extracellular] (activates), bdhAB [cytosol] (activates), butanal [cytosol] (activates), adhA [cytosol] (activates), adhB [cytosol] (activates), sporulation [cytosol] (inhibits)
- sigG [cytosol]: level 1 if S_35 = 1; otherwise 0
   inputs: sigE [cytosol] (activates)
- pta [cytosol]: level 1 if not (S_29 = 1 or S_56 = 1); otherwise 0
   inputs: sporulation [cytosol] (inhibits), spo0A+p [cytosol] (inhibits)
- cell membrane [cytosol]: level 1 if S_30 = 1 and not (S_12 = 1 or S_31 = 1) or S_17 = 1 and not (S_12 = 1 or S_15 = 1 or S_31 = 1); otherwise 0
   inputs: glucose [extracellular] (activates), butanol [cytosol] (inhibits), ethanol [cytosol] (inhibits), acetone [cytosol] (inhibits), butyrate [cytosol] (activates)
- butyryl-CoA [cytosol]: level 1 if S_4 = 1 or S_30 = 1 and S_24 = 1 or S_52 = 1 or S_55 = 1 or S_63 = 1; otherwise 0
   inputs: bcd [cytosol] (activates), acetoacetyl-CoA [cytosol] (activates), ald [cytosol] (activates), crotonoyl-CoA [cytosol] (activates), EtfAB [cytosol] (activates), butyrate [cytosol] (activates)
- acetoacetyl-CoA [cytosol]: level 1 if S_37 = 1 or S_65 = 1 or S_66 = 1 or S_36 = 1; otherwise 0
   inputs: acetyl-CoA [cytosol] (activates), thlA [cytosol] (activates), ctfB [cytosol] (activates), hbd [cytosol] (activates)
- acetaldehyde [cytosol]: level 1 if S_37 = 1 or S_63 = 1; otherwise 0
   inputs: acetyl-CoA [cytosol] (activates), ald [cytosol] (activates)
- AbrB [cytosol]: level 1 if not (S_56 = 1); otherwise 0
   inputs: spo0A+p [cytosol] (inhibits)
- ack [cytosol]: level 1 if not (S_29 = 1 or S_56 = 1); otherwise 0
   inputs: sporulation [cytosol] (inhibits), spo0A+p [cytosol] (inhibits)
- pyruvate [cytosol]: level 1 if S_60 = 1 or S_44 = 1 or S_38 = 1 or S_46 = 1 or S_1 = 1; otherwise 0
   inputs: gap-pgk-tpi-pgm- X276_23705-eno [cytosol] (activates), glucose + PTS [cytosol] (activates), pyk [cytosol] (activates), fba [cytosol] (activates), pgi [cytosol] (activates)
- sporulation [cytosol]: level 1 if S_5 = 1 and not (S_19 = 1) or S_32 = 1 and S_48 = 1 and not (S_19 = 1) or S_56 = 1 and not (S_19 = 1) or S_35 = 1 and not (S_19 = 1) and S_48 = 1 or S_16 = 1 and S_48 = 1 and not (S_19 = 1); otherwise 0
   inputs: sigA [extracellular] (activates), sigH [cytosol] (activates), cell membrane [cytosol] (inhibits), sigE [cytosol] (activates), sigG [cytosol] (activates), sigK [cytosol] (activates), spo0A+p [cytosol] (activates)
- butyrate [cytosol]: level 1 if S_39 = 1 and not (S_30 = 1) or S_60 = 1 and not (S_30 = 1) or S_11 = 1 and not (S_30 = 1); otherwise 0
   inputs: ptb [cytosol] (activates), buk1 [cytosol] (activates), glucose + PTS [cytosol] (activates), butyrate [cytosol] (inhibits)
- ethanol [cytosol]: level 1 if S_58 = 1 and not (S_29 = 1 or S_63 = 1) or S_25 = 1 and not (S_29 = 1 or S_63 = 1) or S_9 = 1 and not (S_29 = 1 or S_63 = 1); otherwise 0
   inputs: ald [cytosol] (inhibits), adhA [cytosol] (activates), adhB [cytosol] (activates), sporulation [cytosol] (inhibits), acetaldehyde [cytosol] (activates)
- sigK [cytosol]: level 1 if S_16 = 1; otherwise 0
   inputs: sigG [cytosol] (activates)
- acetoacetate [cytosol]: level 1 if S_36 = 1 or S_24 = 1 or S_40 = 1; otherwise 0
   inputs: acetoacetyl-CoA [cytosol] (activates), ctfB [cytosol] (activates), ctfA [cytosol] (activates)
- ferredoxin [cytosol]: level 1 if S_61 = 1; otherwise 0
   inputs: EtfAB [cytosol] (inhibits), Rnf [cytosol] (activates)
- sigE [cytosol]: level 1 if S_3 = 1 or S_56 = 1; otherwise 0
   inputs: sigF [cytosol] (activates), spo0A+p [cytosol] (activates)
- ctfB [cytosol]: level 1 if S_56 = 1; otherwise 0
   inputs: spo0A+p [cytosol] (activates)
- acetyl-CoA [cytosol]: level 1 if S_28 = 1 or S_65 = 1 or S_21 = 1 or S_2 = 1 and S_24 = 1; otherwise 0
   inputs: pyruvate [cytosol] (activates), acetoacetyl-CoA [cytosol] (activates), thlA [cytosol] (activates), acetate [cytosol] (activates), pfo [cytosol] (activates)
- ptb [cytosol]: level 1 if not (S_56 = 1 or S_29 = 1); otherwise 0
   inputs: sporulation [cytosol] (inhibits), spo0A+p [cytosol] (inhibits)
- ctfA [cytosol]: level 1 if S_56 = 1; otherwise 0
   inputs: spo0A+p [cytosol] (activates)
- butyric acid [cytosol]: level 1 if S_57 = 1 and S_30 = 1 and not (S_29 = 1); otherwise 0
   inputs: butyryl-p [cytosol] (activates), sporulation [cytosol] (inhibits), butyrate [cytosol] (activates)
- acetic acid [cytosol]: level 1 if S_47 = 1 and S_2 = 1 and not (S_29 = 1); otherwise 0
   inputs: acetyl-p [cytosol] (activates), acetate [cytosol] (activates), sporulation [cytosol] (inhibits)
- pyk [cytosol]: level 1 if S_20 = 1; otherwise 0
   inputs: pfk [cytosol] (activates)
- spoIIAB+p [cytosol]: level 1 if S_7 = 1 and S_6 = 1 or S_6 = 1 and S_7 = 1; otherwise 0
   inputs: spoIIAB [cytosol] (activates), phosphorylation [extracellular] (activates)
- acetyl-p [cytosol]: level 1 if S_37 = 1; otherwise 0
   inputs: acetyl-CoA [cytosol] (activates)
- spoIIA+p [cytosol]: level 1 if S_7 = 1 and S_14 = 1; otherwise 0
   inputs: spoIIAB [cytosol] (activates), spoIIAA [cytosol] (activates)
- spo0A [cytosol]: level 1 if S_56 = 1 or S_32 = 1; otherwise 0
   inputs: sigK [cytosol] (activates), spo0A+p [cytosol] (activates)
- butanal [cytosol]: level 1 if S_23 = 1 or S_63 = 1 or S_10 = 1; otherwise 0
   inputs: bdhAB [cytosol] (activates), ald [cytosol] (activates), butyryl-CoA [cytosol] (activates)
- bcd [cytosol]: level 1 if not (S_29 = 1 or S_56 = 1); otherwise 0
   inputs: sporulation [cytosol] (inhibits), spo0A+p [cytosol] (inhibits)
- crt [cytosol]: level 1 if not (S_29 = 1 or S_56 = 1); otherwise 0
   inputs: sporulation [cytosol] (inhibits), spo0A+p [cytosol] (inhibits)
- crotonoyl-CoA [cytosol]: level 1 if S_13 = 1 or S_34 = 1 or S_54 = 1; otherwise 0
   inputs: 3-hydroxybutyryl-CoA [cytosol] (activates), crt [cytosol] (activates), ferredoxin [cytosol] (activates)
- spo0A+p [cytosol]: level 1 if S_6 = 1 and S_50 = 1 and not (S_29 = 1) or S_50 = 1 and S_6 = 1 and not (S_29 = 1) or S_48 = 1 and S_50 = 1 and S_6 = 1 and not (S_29 = 1); otherwise 0
   inputs: spo0A [cytosol] (activates), sigA [extracellular] (activates), phosphorylation [extracellular] (activates), sporulation [cytosol] (inhibits)
- butyryl-p [cytosol]: level 1 if S_23 = 1; otherwise 0
   inputs: butyryl-CoA [cytosol] (activates)
- adhA [cytosol]: level 1 if S_56 = 1; otherwise 0
   inputs: spo0A+p [cytosol] (activates)
- glucose + PTS [cytosol]: level 1 if S_17 = 1 and S_19 = 1 and S_59 = 1 and not (S_29 = 1 and not (S_19 = 1)) or S_59 = 1 and S_17 = 1 and S_19 = 1 and not (S_29 = 1 and not (S_19 = 1)); otherwise 0
   inputs: glucose [extracellular] (activates), cell membrane [cytosol] (dual effect), sporulation [cytosol] (inhibits), PTS [extracellular] (activates)
- lactate [cytosol]: level 1 if S_28 = 1 and not (S_34 = 1); otherwise 0
   inputs: pyruvate [cytosol] (activates), ferredoxin [cytosol] (inhibits)
- ald [cytosol]: level 1 if S_32 = 1 or S_56 = 1; otherwise 0
   inputs: sigK [cytosol] (activates), spo0A+p [cytosol] (activates)
- lactic acid [cytosol]: level 1 if S_62 = 1 and not (S_29 = 1); otherwise 0
   inputs: lactate [cytosol] (activates), sporulation [cytosol] (inhibits)
- thlA [cytosol]: level 1 if S_56 = 1; otherwise 0
   inputs: butyryl-CoA [cytosol] (inhibits), spo0A+p [cytosol] (activates)
- hbd [cytosol]: level 1 if not (S_56 = 1 or S_29 = 1); otherwise 0
   inputs: sporulation [cytosol] (inhibits), spo0A+p [cytosol] (inhibits)